OMDM-2 cpd
Mus musculus, Comparative Toxicogenomics Database, MeSH C474343

Interactions in context:
- OMDM-2 cpd inhibits the reaction [Lipopolysaccharides results in increased secretion of IL1B protein] (PMID 15748152)
